Pathway: protein lipoylation via endogenous pathway
Organism: Chlorobium luteolum (strain DSM 273 / BCRC 81028 / 2530) (Pelodictyon luteolum)

Class: Protein modification

Sub-pathway: protein N(6)-(lipoyl)lysine from octanoyl-[acyl-carrier-protein]
Step 2 of 2: Lipoyl synthase, gene lipA (Plut_1084), UniProt Q3B3Y5, EC 2.8.1.8
  [[Fe-S] cluster scaffold protein carrying a second [4Fe-4S](2+) cluster] + N(6)-octanoyl-L-lysyl-[protein] + 2 oxidized [2Fe-2S]-[ferredoxin] + 2 S-adenosyl-L-methionine + 4 H(+) = [[Fe-S] cluster scaffold protein] + N(6)-[(R)-dihydrolipoyl]-L-lysyl-[protein] + 4 Fe(3+) + 2 hydrogen sulfide + 2 5'-deoxyadenosine + 2 L-methionine + 2 reduced [2Fe-2S]-[ferredoxin] [RHEA:16585]
  Cofactors: [4Fe-4S] cluster
  Location: Cytoplasm
  Evidence for the pathway: by sequence model
